Reaction: H2O + Maltopentaose <-> beta-D-Glucose + Maltotetraose (SABIO-RK)

Athelia rolfsii: glucan 1,4-alpha-glucosidase (EC 3.2.1.3). Source: Purification and properties of the raw-starch-digesting glucoamylases from Corticium rolfsii (PMID 9802217).
  Maltopentaose + H2O => beta-D-Glucose + Maltotetraose; rate law Michaelis-Menten; pH 4.5, 30 °C; Km(Maltopentaose) 7e-05 M, Vmax 0.1117 g/(s g
  H2O + Maltopentaose => beta-D-Glucose + Maltotetraose; rate law Michaelis-Menten; pH 4.5, 30 °C; Km(Maltopentaose) 6.6e-05 M, Vmax 0.11 g/(s g
  H2O + Maltopentaose => beta-D-Glucose + Maltotetraose; rate law Michaelis-Menten; pH 4.5, 30 °C; Vmax 0.1417 g/(s g, Km(Maltopentaose) 6.7e-05 M
  H2O + Maltopentaose => beta-D-Glucose + Maltotetraose; rate law Michaelis-Menten; pH 4.5, 30 °C; Km(Maltopentaose) 6.7e-05 M, Vmax 0.145 g/(s g
Athelia rolfsii: glucan 1,4-alpha-glucosidase (EC 3.2.1.3), Q12596. Source: Purification and properties of the raw-starch-digesting glucoamylases from Corticium rolfsii (PMID 9802217).
  Maltopentaose + H2O => Maltotetraose + beta-D-Glucose; rate law Michaelis-Menten; pH 4.5, 30 °C; Vmax 0.105 g/(s g, Km(Maltopentaose) 7.1e-05 M
Bacteroides thetaiotaomicron: glucan 1,4-alpha-glucosidase (EC 3.2.1.3).
  H2O + Maltopentaose => Maltotetraose + beta-D-Glucose; rate law Michaelis-Menten; recombinant; pH 6.5, 37 °C; Km(Maltopentaose) 0.00129 ± 7e-05 M, concentration(unknown compound) 2.4e-09 to 1.2e-08 M, kcat/Km(Maltopentaose) 3.37e+05 M^-1 s^-1, kcat 434 ± 4.9 s^-1
Clostridium sp.: glucan 1,4-alpha-glucosidase (EC 3.2.1.3).
  Maltopentaose + H2O => beta-D-Glucose + Maltotetraose; recombinant; pH 4.5, 25 °C; Km(Maltopentaose) 0.00021 ± 2e-05 M, kcat 59.24 ± 1.66 s^-1
Clostridium sp.: glucan 1,4-alpha-glucosidase (EC 3.2.1.3), cga (P29761). Source: Functional Roles of Trp337 and Glu632 in Clostridium Glucoamylase, as Determined by Chemical Modification, Mutagenesis, and the Stopped-flow Method (PMID 7906268).
  H2O + Maltopentaose => Maltotetraose + beta-D-Glucose
  values for mutant W337F, pH 4.5, 25.0 °C: Km(Maltopentaose) 9e-05 M, kcat(Maltopentaose) 0.052 s^-1
  values for mutant W569F, pH 4.5, 25.0 °C: Km(Maltopentaose) 0.00024 M, kcat(Maltopentaose) 60.17 s^-1
  values for mutant W433F, pH 4.5, 25.0 °C: Km(Maltopentaose) 0.00024 M, kcat(Maltopentaose) 45.53 s^-1
  values for mutant W321F, pH 4.5, 25.0 °C: Km(Maltopentaose) 0.00018 M, kcat(Maltopentaose) 26.54 s^-1
  values for wildtype, pH 4.5, 25.0 °C: Km(Maltopentaose) 0.00021 M, kcat(Maltopentaose) 59.24 s^-1
Solanum tuberosum: alpha-glucosidase (EC 3.2.1.20), mal2 (Q9LEC9). Source: Copy-DNA cloning and characterisation of a potato alpha-glucosidase: expression in Escherichia coli and effects of down-regulation in transgenic potato (PMID 11469591).
  Maltopentaose + H2O => Maltotetraose + beta-D-Glucose; tissue stolon; recombinant; pH 6.8, 30 °C; concentration(Maltopentaose) 0.001 to 0.1 M, kcat 64.3 s^-1, Km(Maltopentaose) 0.0047 M, concentration(unknown compound) 0.015 mg/ml